Reaction: L-Cysteine + CTP + D-4'-Phosphopantothenate <-> Phosphate + CDP + (R)-4'-Phosphopantothenoyl-L-cysteine (SABIO-RK)